L-lysine degradation via saccharopine pathway in Escherichia coli (strain K12)

Class: Amino-acid degradation

Sub-pathway: glutaryl-CoA from L-lysine
Step 6 of 6: Dihydrolipoyllysine-residue succinyltransferase component of 2-oxoglutarate dehydrogenase complex, gene sucB (b0727), UniProt P0AFG6, EC 2.3.1.61
  N(6)-[(R)-dihydrolipoyl]-L-lysyl-[protein] + succinyl-CoA = N(6)-[(R)-S(8)-succinyldihydrolipoyl]-L-lysyl-[protein] + CoA [RHEA:15213] PMID:17367808
  Cofactors: (R)-lipoate
  Function: E2 component of the 2-oxoglutarate dehydrogenase (OGDH) complex which catalyzes the second step in the conversion of 2-oxoglutarate to succinyl-CoA and CO(2).
